Canonical and non-canonical TGFB signaling pathways
Stromal Modulators of TGF-β in Cancer. Brunella Costanza, et al. J Clin Med. 2017 Jan;6(1):7. PMC5294960, F1

Canonical and non-canonical TGF-β signaling pathways. (A) In the canonical signaling pathway, biologically active TGF-β ligands bind to TGFβRII, which in turn activates TGFβRI. TGFβRI-regulated SMAD2/3 proteins are phosphorylated at their C-terminal serine residues and form complexes with SMAD4 (co-SMAD), initiating a number of biological processes through transcriptional regulation of target genes. (B) In the non-canonical signaling pathways, the TGF-β receptor complex transmits its signal through other factors, such as the mitogen-activated protein kinases (MAPKs), phosphatidylinositide 3-kinase (PI3K), TNF receptor-associated factor 4/6 (TRAF4/6) and Rho family of small GTPases. Activated MAPKs can exert transcriptional regulation either through direct interaction with the nuclear SMAD protein complex or via other downstream proteins. Moreover, activated JNK/p38/ERK act in concert with SMADs to regulate cellular apoptosis and proliferation, whereas they mediate metastasis, angiogenesis and cellular growth through other transcription factors, such as c-JUN and ATF. RhoA/ROCK can be activated by TGF-β to induce actin stress fiber formation during EMT via a non-transcriptional mechanism. TGF-β can activate PI3K and AKT by inducing a physical interaction between the PI3K p85 subunit and the receptor complex leading to translational responses via mTOR/S6kinase activation. TGF-β activation of the TRAF proteins can initiate nuclear factor-κB (NF-κB) signaling activity, leading to the inflammatory response among other processes. The arrows indicate activation/signaling direction of the respective pathway.

Text mining of the figure suggests these Homo sapiens genes: TGFBR1, SMAD2, SMAD3, RHOA, TRAF4, MAP3K7, TRAF6, MTOR, SMAD4
